Drug: Cefuzonam sodium (JAN)
KEGG drug D01687

## Properties
  Formula: C16H14N7O5S4. Na
  Exact mass: 534.9837
  Mol weight: 535.59

## Efficacy
  Antibacterial, Cell wall biosynthesis inhibitor

## Targets
  penicillin binding protein

## Pathways of the targets
  Peptidoglycan biosynthesis (ko00550)

## Class
  Antibacterial
  DG01710  beta-Lactam antibiotic
  DG01714  Cephalosporin skeleton group
  DG01488  Cephem
  DG01804  Oxyimino beta-lactam

## Classification
  Drug groups > Antibacterial > DG01710  beta-Lactam antibiotic > DG01714  Cephalosporin skeleton group > DG01488  Cephem > DG01211  Cefuzonam
  Drug groups > Antibacterial > DG01804  Oxyimino beta-lactam > DG01211  Cefuzonam
  Antimicrobials > Antibacterials > Cell wall biosynthesis inhibitor, beta-lactam > Other cephalosporin

## Comment
  Semisynthetic cephalosporin: broad spectrum cephalosporin
  Chemical structure group: DG01211

## Cross-references
  CAS: 82219-81-6
  PubChem: 7848750
  LigandBox: D01687
